Organism: Burkholderia cepacia (Pseudomonas cepacia)

Member: Ureidoglycolate lyase, gene allA, UniProt Q9AP01, EC 4.3.2.3
  (S)-ureidoglycolate = urea + glyoxylate [RHEA:11304]
  Cofactors: Ni(2+)
  Evidence for the pathway: by sequence model

Pathway: (S)-allantoin degradation (nitrogen metabolism) in Burkholderia cepacia (Pseudomonas cepacia).
